Reaction: Gibberellin A36 <=> Gibberellin A4 + CO2
KEGG reaction R06327

Equation:
Gibberellin A36 <=> Gibberellin A4 + CO2

Compounds:
* CO2 (C00011, CO2)
* Gibberellin A36 (C11862, C20H26O6)
* Gibberellin A4 (C11864, C19H24O5)

Substrate-product pairs:
* Gibberellin A36 / Gibberellin A4 (RC01596)

Pathways:
* Diterpenoid biosynthesis (map00904)
* Metabolic pathways (map01100)
* Biosynthesis of secondary metabolites (map01110)

Modules:
* Gibberellin A1 biosynthesis, GGPP => GA1 (M00929)

Orthologs:
* cytochrome P450 monooxygenase 2 (P450II, CYP68B, K12918)

Comment:
* GA 20-oxidase(2-oxoglutarate dependent dioxygenase),GA20ox
* unclear reaction
